15 reactions in ModelSEED biochemistry, ordered through shared intermediates.

1. unnamed reaction (rxn40868): 2 NADPH + 2 O2 + 2 S-Adenosyl-L-methionine + H+ + all-trans-Hexaprenyl diphosphate + 2,4-dihydroxybenzoate => 2 H2O + 2 NADP + CO2 + PPi + 2 S-Adenosyl-homocysteine + 2-hexaprenyl-3-methyl-5-hydroxy-6-methoxy-1,4-benzoquinol
2. 3-demethylubiquinol-6 3-O-methyltransferase (rxn26731): S-Adenosyl-L-methionine + 2-hexaprenyl-3-methyl-5-hydroxy-6-methoxy-1,4-benzoquinol <=> S-Adenosyl-homocysteine + H+ + Ubiquinol-6. EC 2.1.1.64
3. unnamed reaction (rxn43130): all-trans-Hexaprenyl diphosphate + Vanillate => PPi + 3-Hexaprenyl-4-hydroxy-5-methoxybenzoate
4. R06866 (rxn04680): H+ + 3-Hexaprenyl-4-hydroxy-5-methoxybenzoate => CO2 + 2-Hexaprenyl-6-methoxyphenol. EC 4.1.1.-
5. RXN3O-12.c (rxn26734): NADPH + O2 + H+ + 2-Hexaprenyl-6-methoxyphenol => H2O + NADP + 2-methoxy-6-all trans-hexaprenyl-2-methoxy-1,4-benzoquinol. EC 1.14.13.-
6. RXN3O-54.c (rxn22108): S-Adenosyl-L-methionine + 2-methoxy-6-all trans-hexaprenyl-2-methoxy-1,4-benzoquinol <=> S-Adenosyl-homocysteine + H+ + 2-hexaprenyl-3-methyl-6-methoxy-1,4-benzoquinol. EC 2.1.1.201
7. RXN3O-75.c (rxn26751): O2 + 2-hexaprenyl-3-methyl-6-methoxy-1,4-benzoquinol + Donor-H2 <=> H2O + 2-hexaprenyl-3-methyl-5-hydroxy-6-methoxy-1,4-benzoquinol + Acceptor. EC 1.14.-.-
8. 3,4-dihydroxybenzoate: hexaprenyl-diphosphate hexaprenyltransferase (rxn43421): Protocatechuate + all-trans-Hexaprenyl diphosphate => PPi + 3-Hexaprenyl-4,5-dihydroxybenzoate
9. S-adenosyl-L-methionine:3-hexaprenyl-4,5-dihydroxylate O-methyltransferase (rxn03224): S-Adenosyl-L-methionine + 3-Hexaprenyl-4,5-dihydroxybenzoate <=> S-Adenosyl-homocysteine + H+ + 3-Hexaprenyl-4-hydroxy-5-methoxybenzoate. EC 2.1.1.114
10. unnamed reaction (rxn46729): all-trans-Hexaprenyl diphosphate + 4-amino-3-methoxybenzoate => PPi + 3-hexaprenyl-4-amino-5-methoxybenzoate
11. 3-hexaprenyl-4-amino-5-methoxybenzoate decarboxylase (rxn41359): H+ + 3-hexaprenyl-4-amino-5-methoxybenzoate => CO2 + 2-hexaprenyl-6-methoxyaminobenzene
12. 2-hexaprenyl-6-nethoxyaminobenzene hydroxylase (rxn42605): NADPH + O2 + H+ + 2-hexaprenyl-6-methoxyaminobenzene => H2O + NADP + 2-demethyl-4-amino-demethoxy-Q6H2
13. unnamed reaction (rxn40997): O2 + 5 H+ + 4 Reduced-ferredoxins + 2-demethyl-4-amino-demethoxy-Q6H2 <=> H2O + NH3 + 2-methoxy-6-all trans-hexaprenyl-2-methoxy-1,4-benzoquinol + 4 Oxidized-ferredoxins. EC 1.14.15.-
14. unnamed reaction (rxn41750): O2 + 5 H+ + 4 Reduced-ferredoxins + 2-hexaprenyl-3-methyl-6-methoxyaminophenol <=> H2O + NH3 + 2-hexaprenyl-3-methyl-6-methoxy-1,4-benzoquinol + 4 Oxidized-ferredoxins
15. unnamed reaction (rxn45946): S-Adenosyl-L-methionine + 2-demethyl-4-amino-demethoxy-Q6H2 <=> S-Adenosyl-homocysteine + H+ + 2-hexaprenyl-3-methyl-6-methoxyaminophenol

Name of this MetaCyc pathway: ubiquinol-6 bypass biosynthesis (eukaryotic)
Classes: Ubiquinol Biosynthesis; Quinol and Quinone Biosynthesis; Cofactor, Prosthetic Group, Electron Carrier, and Vitamin Biosynthesis